# lysT-valT-lysW

Organism: Escherichia coli K-12 MG1655
Source: RegulonDB 14.5
Location: 780554-780918, forward strand
Promoter sequences: the transcription start is the capital letter

Genes in order:
1. lysT (b0743): tRNA-Lys(UUU)
2. valT (b0744): tRNA-Val(UAC)
3. lysW (b0745): tRNA-Lys(UUU)

Transcription units:
- lysT, valT, lysW, from promoter lysTp (sigma70), start -40 from lysT, sequence gtgatctacatcgaaatttttgttgcgctcaagtctgaaatcagtaatatatgccgccgtTgccacgggatatcaaacaaa; activated by Fis. Weak evidence.
